fructuronate reductase
Rhea reaction RHEA:15729

Enzyme classification: EC 1.1.1.57, fructuronate reductase
Equation: D-mannonate + NAD(+) = keto-D-fructuronate + NADH + H(+)
Left side:
- D-mannonate: CHEBI:17767; formula C6H11O7, charge -1; SMILES O=C([O-])[C@@H](O)[C@@H](O)[C@H](O)[C@H](O)CO
- NAD(+) [NAD(1−)]: CHEBI:57540; formula C21H26N7O14P2, charge -1; SMILES NC(=O)c1ccc[n+]([C@@H]2O[C@H](COP(=O)([O-])OP(=O)([O-])OC[C@H]3O[C@@H](n4cnc5c(N)ncnc54)[C@H](O)[C@@H]3O)[C@@H](O)[C@H]2O)c1
Right side:
- keto-D-fructuronate: CHEBI:59881; formula C6H9O7, charge -1; SMILES O=C([O-])[C@@H](O)[C@@H](O)[C@H](O)C(=O)CO
- NADH [NADH(2−)]: CHEBI:57945; formula C21H27N7O14P2, charge -2; SMILES NC(=O)C1=CN([C@@H]2O[C@H](COP(=O)([O-])OP(=O)([O-])OC[C@H]3O[C@@H](n4cnc5c(N)ncnc54)[C@H](O)[C@@H]3O)[C@@H](O)[C@H]2O)C=CC1
- H(+) [hydron]: CHEBI:15378; formula H, charge 1; SMILES [H+]
Reaction SMILES (left to right): O=C([O-])[C@@H](O)[C@@H](O)[C@H](O)[C@H](O)CO.NC(=O)C1=CC=C[N+]([C@@H]2O[C@H](COP(=O)([O-])OP(=O)([O-])OC[C@H]3O[C@@H](N4C=NC5=C4N=CN=C5N)[C@H](O)[C@@H]3O)[C@@H](O)[C@H]2O)=C1>>O=C([O-])[C@@H](O)[C@@H](O)[C@H](O)C(=O)CO.NC(=O)C1=CN([C@@H]2O[C@H](COP(=O)([O-])OP(=O)([O-])OC[C@H]3O[C@@H](N4C=NC5=C4N=CN=C5N)[C@H](O)[C@@H]3O)[C@@H](O)[C@H]2O)C=CC1.[H+]
Status: approved, chemically balanced.
Gene Ontology function: GO:0008866 fructuronate reductase activity
Cross-references: EcoCyc MANNONOXIDOREDUCT-RXN; MetaCyc MANNONOXIDOREDUCT-RXN; KEGG R02454

Enzymes curated in Swiss-Prot (2 proteins, 2 organisms):
- Thermotoga maritima (strain ATCC 43589 / DSM 3109 / JCM 10099 / NBRC 100826 / MSB8): uxuB, D-mannonate oxidoreductase (Q9WXS3; experimental; PMID:22925190)
- Escherichia coli (strain K12): uxuB, D-mannonate oxidoreductase (P39160)

Literature: PMID:29377793, PMID:14401695, PMID:14409051
